ethyl protocatechuate
Mus musculus, Comparative Toxicogenomics Database, MeSH C018063

Interactions in context:
- ethyl protocatechuate inhibits the reaction [Rosiglitazone results in increased expression of FABP4 mRNA] (PMID 24338020)
- ethyl protocatechuate inhibits the reaction [Rosiglitazone results in increased ubiquitination of and results in increased degradation of GATA3 protein] (PMID 24338020)
- ethyl protocatechuate inhibits the reaction [Rosiglitazone results in increased ubiquitination of and results in increased degradation of KLF2 protein] (PMID 24338020)
- ethyl protocatechuate inhibits the reaction [Rosiglitazone results in increased expression of PPARG mRNA] (PMID 24338020)
- ethyl protocatechuate inhibits the reaction [Ascorbic Acid results in increased expression of SP7 mRNA] (PMID 21467157)
- ethyl protocatechuate inhibits the reaction [Ascorbic Acid results in increased expression of SP7 protein] (PMID 21467157)
- ethyl protocatechuate inhibits the reaction [Rosiglitazone results in increased ubiquitination of and results in increased degradation of TAFAZZIN protein] (PMID 24338020)

Effects on cell and tissue processes:
- ethyl protocatechuate inhibits the reaction [Rosiglitazone results in increased fat cell differentiation], in Cells, Cultured (PMID 24338020)
- ethyl protocatechuate inhibits the reaction [Rosiglitazone results in increased fat cell differentiation], in Adipocytes (PMID 24338020)
